Drd4 (MGI:MGI:94926)
Organism: Mus musculus
Type: Gene Ontology causal activity model

Annotated activities:
- Drd4 has dopamine neurotransmitter receptor activity, coupled via Gi/Go; occurs in frontal cortex; occurs in pyramidal neuron [PMID 11356863]
- Drd4 acts causally upstream of or within adult locomotory behavior [PMID 9323127]
- Drd4 acts causally upstream of or within adenylate cyclase-inhibiting dopamine receptor signaling pathway (occurs in globus pallidus; occurs in GABAergic neuron) [PMID 14684868]
- Drd4 acts causally upstream of or within inhibitory postsynaptic potential (occurs in pyramidal neuron; occurs in frontal cortex) [PMID 11356863]
- Drd4 acts causally upstream of or within regulation of dopamine metabolic process [PMID 9323127]
- Drd4 acts causally upstream of or within behavioral response to cocaine [PMID 12783155]
- Drd4 acts causally upstream of or within response to amphetamine [PMID 9323127]
- Drd4 acts causally upstream of or within inhibitory postsynaptic potential (occurs in globus pallidus; occurs in GABAergic neuron) [PMID 14684868]
- Drd4 acts causally upstream of or within fear response [PMID 11860516]